MYH1 (myosin, heavy chain 1, skeletal muscle, adult)
Signalling relations curated in SPIKE. Organism: Homo sapiens.

- Member of: MHC (family)
- Interacts with: ACTR3B (Y2H) [PMID 17145710]; BAZ1B (Y2H) [PMID 17145710]; SGK1 (Y2H) [PMID 17145710]; SMYD2 (Y2H) [PMID 17145710]; EPB41 (Y2H) [PMID 17145710]; EXT1 (Y2H) [PMID 17145710]